dihydrocarveol dehydrogenase
Rhea reaction RHEA:32411

Enzyme classification: EC 1.1.1.296, dihydrocarveol dehydrogenase
Equation: (1R,2R,4S)-isodihydrocarveol + NAD(+) = (1R,4S)-isodihydrocarvone + NADH + H(+)
Left side:
- (1R,2R,4S)-isodihydrocarveol [(−)-isodihydrocarveol]: CHEBI:150; formula C10H18O, charge 0; SMILES C=C(C)[C@H]1CC[C@@H](C)[C@H](O)C1
- NAD(+) [NAD(1−)]: CHEBI:57540; formula C21H26N7O14P2, charge -1; SMILES NC(=O)c1ccc[n+]([C@@H]2O[C@H](COP(=O)([O-])OP(=O)([O-])OC[C@H]3O[C@@H](n4cnc5c(N)ncnc54)[C@H](O)[C@@H]3O)[C@@H](O)[C@H]2O)c1
Right side:
- (1R,4S)-isodihydrocarvone [(−)-isodihydrocarvone]: CHEBI:155; formula C10H16O, charge 0; SMILES C=C(C)[C@H]1CC[C@@H](C)C(=O)C1
- NADH [NADH(2−)]: CHEBI:57945; formula C21H27N7O14P2, charge -2; SMILES NC(=O)C1=CN([C@@H]2O[C@H](COP(=O)([O-])OP(=O)([O-])OC[C@H]3O[C@@H](n4cnc5c(N)ncnc54)[C@H](O)[C@@H]3O)[C@@H](O)[C@H]2O)C=CC1
- H(+) [hydron]: CHEBI:15378; formula H, charge 1; SMILES [H+]
Reaction SMILES (left to right): C=C(C)[C@H]1CC[C@@H](C)[C@H](O)C1.NC(=O)C1=CC=C[N+]([C@@H]2O[C@H](COP(=O)([O-])OP(=O)([O-])OC[C@H]3O[C@@H](N4C=NC5=C4N=CN=C5N)[C@H](O)[C@@H]3O)[C@@H](O)[C@H]2O)=C1>>C=C(C)[C@H]1CC[C@@H](C)C(=O)C1.NC(=O)C1=CN([C@@H]2O[C@H](COP(=O)([O-])OP(=O)([O-])OC[C@H]3O[C@@H](N4C=NC5=C4N=CN=C5N)[C@H](O)[C@@H]3O)[C@@H](O)[C@H]2O)C=CC1.[H+]
Status: approved, chemically balanced.
Cross-references: MetaCyc RXN-9426
Specific form of: dihydrocarveol + NAD(+) = dihydrocarvone + NADH + H(+) (RHEA:32387)

Literature: PMID:10832640
